MLANA
Organism: Homo sapiens
Identifier: Q16655
Protein name: Melanoma antigen recognized by T-cells 1

Regulation collected from pathway and interaction resources:
Signalling regulators without a cited paper, each activates MLANA: MBP [Wang]
Signalling regulators without a cited paper, each inhibits MLANA: PTX3 [Wang]
MITF (Microphthalmia-associated transcription factor) induces transcription of MLANA [ExTRI, GEREDB, PAZAR, SIGNOR, TFactS, TRRUST, DoRothEA confidence A; PMID 12819038, 14744763, 19067971, 1999537, 20099279, 20482673]
Binding partners, no direction known: ITCH [HINT, InnateDB; PMID 15703212, 20491914, 37219487]; NEDD4 [HINT, InnateDB; PMID 15703212, 20491914, 37219487]

Intercellular roles and location: intracellular, transmembrane, transmembrane predicted